ZNF728 (Homo sapiens): relations recorded in Comparative Toxicogenomics Database

ZNF728 is affected by 2,3,7,8-tetrachlorodibenzodioxine [PMID 22574217]; FR900359 [PMID 37730182]; cadmium atom [PMID 35301059].